BioModels BIOMD0000000238: Overgaard2007_PDmodel_IL21

Organism: Macaca fascicularis
Publication: PMID 17009101
Annotated as: GO:0060086, OMIM:605384, GO:0001659

This a model from the article:
PKPD model of interleukin-21 effects on thermoregulation in monkeys--application and evaluation of stochastic differential equations.
Overgaard RV, Holford N, Rytved KA, Madsen H. Pharm Res.2007 Feb;24(2):298-309. PUBMED,
Abstract:
PURPOSE: To describe the pharmacodynamic effects of recombinant human interleukin-21 (IL-21) on core body temperature in cynomolgus monkeys using basic mechanisms of heat regulation. A major effort was devoted to compare the use of ordinary differential equations (ODEs) with stochastic differential equations (SDEs) in pharmacokinetic pharmacodynamic (PKPD) modelling. METHODS: A temperature model was formulated including circadian rhythm, metabolism, heat loss, and a thermoregulatory set-point. This model was formulated as a mixed-effects model based on SDEs using NONMEM. RESULTS: The effects of IL-21 were on the set-point and the circadian rhythm of metabolism. The model was able to describe a complex set of IL-21 induced phenomena, including 1) disappearance of the circadian rhythm, 2) no effect after first dose, and 3) high variability after second dose. SDEs provided a more realistic description with improved simulation properties, and further changed the model into one that could not be falsified by the autocorrelation function. CONCLUSIONS: The IL-21 induced effects on thermoregulation in cynomolgus monkeys are explained by a biologically plausible model. The quality of the model was improved by the use of SDEs.


Rules and equations
- d(M)/dt = (-km) * (M - M_c)
- d(T)/dt = c^(-1) * (M - k * (T - T_a))
- d(BR)/dt = f_prime * (E_slow + E_fast) * (1 - BR) - kR * BR
- tprime = time * 3600 * 1 - floor(time * 3600 * 1 / day_length) * day_length
- kb = M_b / (T_b - T_a)
- T_day = T_b + delta_T / 2
- M_day = (kb + kinc * (T_day - T_b)) * (T_day - T_a)
- f_prime = delta_high_dose * (1 + exp((-alpha) * (time - (tdose1 + t_prime))))^(-1)
- T_night = T_b - delta_T / 2
- M_night_baseline = (kb + kinc * (T_night - T_b)) * (T_night - T_a)
- M_night = (1 - f_prime) * M_night_baseline + f_prime * M_day
- M_c = {M_night if tprime / 3600 >= t_night and tprime / 3600 < t_day; otherwise M_day}
- f2_drug = 0
- k = kb + kinc * (T - T_b * (1 + pEtot * BR)) + f2_drug
- X1 = (time - tdose1) / 24
- X2 = (time - tdose2) / 24
- X3 = (time - tdose3) / 24
- Kf = Nf / Tf
- Ks = Ns / Ts
- gNsTs1 = {Ks^Ns / 6 * exp((-Ks) * X1) * X1^(Ns - 1) if X1 > 0; otherwise 0}
- gNsTs2 = {Ks^Ns / 6 * exp((-Ks) * X2) * X2^(Ns - 1) if X2 > 0; otherwise 0}
- gNsTs3 = {Ks^Ns / 6 * exp((-Ks) * X3) * X3^(Ns - 1) if X3 > 0; otherwise 0}
- gNfTf1 = {Kf^Nf / 6 * exp((-Kf) * X1) * X1^(Nf - 1) if X1 > 0; otherwise 0}
- gNfTf2 = {Kf^Nf / 6 * exp((-Kf) * X2) * X2^(Nf - 1) if X2 > 0; otherwise 0}
- gNfTf3 = {Kf^Nf / 6 * exp((-Kf) * X3) * X3^(Nf - 1) if X3 > 0; otherwise 0}
- E_slow = AMT_dose * pEs2 * (gNsTs1 + gNsTs2 + gNsTs3)
- E_fast = pEf2 * (gNfTf1 + gNfTf2 + gNfTf3)

Parameters
M (Metabolic rate) = 3.5; T (Temperature) = 38.785; BR (Bound Receptor) = 0; T_a (ambient temperature) = 21; T_b (basiline temperature) = 38; delta_T (temperature difference) = 1.57; kinc = 0.0258; tdose1 = 24; tdose2 = 72; tdose3 = 120; t_day = 17.5; t_night = 6.73
day_length = 86400; km (rate constant Metabolism) = 1.1375; c (specific heat constant) = 3.47; pEtot = 0.144; kR = 5.35; AMT_dose = 3; pEf1 = 1; pEs1 = 0.2; pEf2 = 3.57; pEs2 = 2.43; pEf3 = 8; pEs3 = 50
M_b = 3; t_prime = 45.12; alpha = 0.222917; delta_high_dose = 1; Ns (No. of transit compartment (slow)) = 4; Nf (No. of transit compartment (fast)) = 4; Ts (mean total delay (slow)) = 2.45; Tf (mena total delay (fast)) = 0.368